alkbh5 (ZFIN:ZDB-GENE-061013-602)
Organism: Danio rerio
Type: Gene Ontology causal activity model

Annotated activities:
- alkbh5 has oxidative RNA demethylase activity [PMID 24561204]